(S)-Corytuberine
KEGG compound C17591

Properties:
- Formula: C19H21NO4
- Exact mass: 327.1471
- Mol weight: 327.37

Reactions:
- (S)-Reticuline + [Reduced NADPH---hemoprotein reductase] + Oxygen <=> (S)-Corytuberine + [Oxidized NADPH---hemoprotein reductase] + 2 H2O (R08790, EC 1.14.19.51, 1.14.21.-)
- (S)-Corytuberine + S-Adenosyl-L-methionine <=> Magnoflorine + S-Adenosyl-L-homocysteine (R08791, EC 2.1.1.337)

Pathways:
- Isoquinoline alkaloid biosynthesis (map00950)
- Biosynthesis of secondary metabolites (map01110)

Classification:
- Phytochemical compounds > Alkaloids > Alkaloids derived from tyrosine > Isoquinoline alkaloids

Cross-references:
- PubChem: 96023936
- ChEBI: 81200
- KNApSAcK: C00025655
- J-GLOBAL: J6.577C
